iIS312: Citric Acid Cycle
Organism: Trypanosoma cruzi Dm28c
10 reactions and 12 genes.

- CoA + S Succinyldihydrolipoamide C12H20NO4S2 → Dihydrolipoamide C8H17NOS2 + Succinyl-CoA in the mitochondria. Oxoglutarate dehydrogenase  dihydrolipoamide S succinyltransferase (EC 2.3.1.61), encoded by TCDM_06392.
- ATP C10H12N5O13P3 + CoA + Succinate ⇌ ADP C10H12N5O10P2 + Phosphate + Succinyl-CoA in the mitochondria. Succinate  CoA ligase  ADP forming (EC 6.2.1.5), encoded by TCDM_08325.
- Fumarate + H2O ⇌ L-Malate in the mitochondria. Fumarase  mitochondrial (EC 4.2.1.2), encoded by TCDM_06503.
- L-Malate + NAD+ ⇌ H+ + NADH + Oxaloacetate in the mitochondria. Malate dehydrogenase  mitochondrial (EC 1.1.1.37, 1.1.1.299), encoded by TCDM_04024.
- Acetyl-CoA + H2O + Oxaloacetate → Citrate + CoA + H+ in the mitochondria. Citrate synthase (EC 2.3.3.16, 2.3.3.1, 2.3.3.3), encoded by TCDM_02367.
- Citrate ⇌ Isocitrate in the mitochondria. Aconitate hydratase (EC 4.2.1.3), encoded by TCDM_02343.
- Isocitrate + NADP+ → 2-Oxoglutarate + CO2 + NADPH in the mitochondria. Isocitrate dehydrogenase  NADP (EC 1.1.1.42), encoded by TCDM_07659.
- 2-Oxoglutarate + H+ + Lipoamide C8H15NOS2 ⇌ CO2 + S Succinyldihydrolipoamide C12H20NO4S2 in the mitochondria. Oxoglutarate dehydrogenase  lipoamide (EC 1.2.4.2), encoded by TCDM_02290 and TCDM_07647.
- Fumarate + H+ + NADH → NAD+ + Succinate in the mitochondria. Fumaratereductase,nad,mitochondrion, encoded by TCDM_03631 or TCDM_07892.
- FAD + Succinate ⇌ FADH2 + Fumarate in the mitochondria. Succinate dehydrogenase (EC 1.3.5.1), encoded by TCDM_06962.